MNXR170742: reaction in the MetaNetX namespace

Reaction: (9Z)-octadecenoyl-CoA (MNXM1364155) + 1,2-dihexanoyl-sn-glycerol (MNXM746218) = CoA (MNXM727276) + 1,2-dihexanoyl-3-(9Z-octadecenoyl)-sn-glycerol (MNXM746219)
Mass and charge balanced.

The same reaction in each source database:
- Rhea 56540: 1,2-dihexanoyl-sn-glycerol + (9Z)-octadecenoyl-CoA = 1,2-dihexanoyl-3-(9Z-octadecenoyl)-sn-glycerol + CoA
